L-lysine biosynthesis via DAP pathway in Escherichia coli O157:H7 (strain EC4115 / EHEC)

Class: Amino-acid biosynthesis

Sub-pathway: (S)-tetrahydrodipicolinate from L-aspartate
Step 3 of 4: 4-hydroxy-tetrahydrodipicolinate synthase, gene dapA (ECH74115_3700), UniProt B5Z015, EC 4.3.3.7
  L-aspartate 4-semialdehyde + pyruvate = (2S,4S)-4-hydroxy-2,3,4,5-tetrahydrodipicolinate + H2O + H(+) [RHEA:34171]
  Location: Cytoplasm
  Evidence for the pathway: by sequence model
Step 4 of 4: 4-hydroxy-tetrahydrodipicolinate reductase, gene dapB (ECH74115_0033), UniProt B5YYC3, EC 1.17.1.8
  (S)-2,3,4,5-tetrahydrodipicolinate + NAD(+) + H2O = (2S,4S)-4-hydroxy-2,3,4,5-tetrahydrodipicolinate + NADH + H(+) [RHEA:35323]
  (S)-2,3,4,5-tetrahydrodipicolinate + NADP(+) + H2O = (2S,4S)-4-hydroxy-2,3,4,5-tetrahydrodipicolinate + NADPH + H(+) [RHEA:35331]
  Location: Cytoplasm
  Function: Catalyzes the conversion of 4-hydroxy-tetrahydrodipicolinate (HTPA) to tetrahydrodipicolinate.
  Evidence for the pathway: by sequence model

Sub-pathway: LL-2,6-diaminopimelate from (S)-tetrahydrodipicolinate (succinylase route)
Step 1 of 3: 2,3,4,5-tetrahydropyridine-2,6-dicarboxylate N-succinyltransferase, gene dapD (ECH74115_0174), UniProt B5Z0E4, EC 2.3.1.117
  (S)-2,3,4,5-tetrahydrodipicolinate + succinyl-CoA + H2O = (S)-2-succinylamino-6-oxoheptanedioate + CoA [RHEA:17325]
  Location: Cytoplasm
  Evidence for the pathway: by sequence model
Step 3 of 3: Succinyl-diaminopimelate desuccinylase, gene dapE (ECH74115_3693), UniProt B5Z008, EC 3.5.1.18
  N-succinyl-(2S,6S)-2,6-diaminopimelate + H2O = (2S,6S)-2,6-diaminopimelate + succinate [RHEA:22608]
  Cofactors: Zn(2+), Co(2+)
  Function: Catalyzes the hydrolysis of N-succinyl-L,L-diaminopimelic acid (SDAP), forming succinate and LL-2,6-diaminopimelate (DAP), an intermediate involved in the bacterial biosynthesis of lysine and meso-diaminopimelic acid, an essential component of bacterial cell walls.
  Evidence for the pathway: by sequence model

Sub-pathway: DL-2,6-diaminopimelate from LL-2,6-diaminopimelate
Step 1 of 1: Diaminopimelate epimerase, gene dapF (ECH74115_5248), UniProt B5YY56, EC 5.1.1.7
  (2S,6S)-2,6-diaminopimelate = meso-2,6-diaminopimelate [RHEA:15393]
  Location: Cytoplasm
  Evidence for the pathway: by sequence model
